Carnitine metabolism in Salmonella paratyphi A (strain ATCC 9150 / SARB42)

Class: Amine and polyamine metabolism

Member: Crotonobetainyl-CoA reductase, gene caiA (SPA0074), UniProt Q5PIN6, EC 1.3.8.13
  4-(trimethylamino)butanoyl-CoA + oxidized [electron-transfer flavoprotein] + H(+) = crotonobetainyl-CoA + reduced [electron-transfer flavoprotein] [RHEA:51584]
  Cofactors: FAD
  Location: Cytoplasm
  Evidence for the pathway: by sequence model
Member: L-carnitine CoA-transferase, gene caiB (SPA0073), UniProt Q5PIK9, EC 2.8.3.21
  crotonobetainyl-CoA + (R)-carnitine = crotonobetaine + (R)-carnitinyl-CoA [RHEA:28526]
  4-(trimethylamino)butanoyl-CoA + (R)-carnitine = (R)-carnitinyl-CoA + 4-(trimethylamino)butanoate [RHEA:28418]
  Location: Cytoplasm
  Function: Catalyzes the reversible transfer of the CoA moiety from gamma-butyrobetainyl-CoA to L-carnitine to generate L-carnitinyl-CoA and gamma-butyrobetaine. Is also able to catalyze the reversible transfer of the CoA moiety from gamma-butyrobetainyl-CoA or L-carnitinyl-CoA to crotonobetaine to generate crotonobetainyl-CoA.
  Evidence for the pathway: by sequence model
Member: Crotonobetaine/carnitine--CoA ligase, gene caiC (SPA0072), UniProt Q5PIL0, EC 6.2.1.48
  4-(trimethylamino)butanoate + ATP + CoA = 4-(trimethylamino)butanoyl-CoA + AMP + diphosphate [RHEA:55960]
  crotonobetaine + ATP + CoA = crotonobetainyl-CoA + AMP + diphosphate [RHEA:30079]
  (R)-carnitine + ATP + CoA = (R)-carnitinyl-CoA + AMP + diphosphate [RHEA:28514]
  Function: Catalyzes the transfer of CoA to carnitine, generating the initial carnitinyl-CoA needed for the CaiB reaction cycle. Also has activity toward crotonobetaine and gamma-butyrobetaine.
  Evidence for the pathway: by sequence model
Member: Carnitinyl-CoA dehydratase, gene caiD (SPA0071), UniProt Q5PIL1, EC 4.2.1.149
  (R)-carnitinyl-CoA = crotonobetainyl-CoA + H2O [RHEA:28338]
  Evidence for the pathway: by sequence model
Member: Carnitine operon protein CaiE, gene caiE (SPA0070), UniProt Q5PIL2
  Function: Overproduction of CaiE stimulates the activity of CaiB and CaiD.
  Evidence for the pathway: by sequence model
Member: L-carnitine/gamma-butyrobetaine antiporter, gene caiT (SPA0075), UniProt Q5PIN5
  4-(trimethylamino)butanoate(in) + (R)-carnitine(out) = 4-(trimethylamino)butanoate(out) + (R)-carnitine(in) [RHEA:29427]
  Location: Cell inner membrane; Multi-pass membrane protein
  Evidence for the pathway: by sequence model
Member: Protein FixA, gene fixA (SPA0076), UniProt Q5PIN4
  Function: Required for anaerobic carnitine reduction. May bring reductant to CaiA.
  Evidence for the pathway: by sequence model
Member: Protein FixB, gene fixB (SPA0077), UniProt Q5PIP0
  Function: Required for anaerobic carnitine reduction. May bring reductant to CaiA.
  Evidence for the pathway: by sequence model
